Regulator: TYMP
Type: protein
Organism: Homo sapiens
Identifier: P19971
Protein name: Thymidine phosphorylase

Targets:
1. TYMP up-regulates the quantity of thymidine (small molecule) by chemical modification. PMID 24407036
2. TYMP down-regulates the quantity of 2-deoxy-D-ribofuranose 1-phosphate(2-) (small molecule) by chemical modification. PMID 24407036
3. TYMP down-regulates the quantity of thymine (small molecule) by chemical modification. PMID 24407036